MNXR111282: R07689

Reaction: 9,10-anthraquinone (MNXM10460) = 9,10-Dihydroxyanthracene (MNXM6982)
Not balanced or not checked.

The same reaction in each source database:
- KEGG R07689: 9,10-Dihydroxyanthracene <=> Anthraquinone + 2 H+
- ModelSEED rxn07503 (R07689): 9,10-Anthracenediol = 2 H+ + 9,10-Anthraquinone
